protein misato
KEGG ortholog K27320
Symbol: MSTO1, MST

## Diseases
* Mitochondrial myopathy and ataxia (H02704)

## Functional classification
* KEGG Orthology (KO) > Brite Hierarchies > Protein families: genetic information processing > Mitochondrial biogenesis
* Mitochondrial biogenesis > Mitochondrial quality control factors > Mitochondrial dynamics > Morphogenesis factors

## Genes in model organisms
* Homo sapiens (human): MSTO1
* Mus musculus (house mouse): Msto1
* Drosophila melanogaster (fruit fly): mst
* Saccharomyces cerevisiae (budding yeast): DML1
* Arabidopsis thaliana (thale cress): AT4G37190
* Rattus norvegicus (rat): Msto1
* Danio rerio (zebrafish): msto1
* Schizosaccharomyces pombe (fission yeast): dml1
* Oryza sativa japonica (Japanese rice): 4332207, 4352662

## Cross-references
* COG: COG5023

## References
* Kimura M and Okano Y. Human Misato regulates mitochondrial distribution and morphology. Exp Cell Res 313:1393-404 (2007) doi:10.1016/j.yexcr.2007.02.004
* Miklos GL et al. An essential cell division gene of Drosophila, absent from Saccharomyces, encodes an unusual protein with tubulin-like and myosin-like peptide motifs. Proc Natl Acad Sci U S A 94:5189-94 (1997) PMID:9144213
* Gurvitz A et al. Preliminary characterisation of DML1, an essential Saccharomyces cerevisiae gene related to misato of Drosophila melanogaster. FEMS Yeast Res 2:123-35 (2002) doi:10.1016/s1567-1356(02)00083-1
